triflumizol
Danio rerio, Comparative Toxicogenomics Database, MeSH C053549

Interactions in context:
- triflumizol inhibits the reaction [[6-fluorotestosterone co-treated with Norgestrel] binds to and results in increased activity of AR protein] (PMID 33049310)
- triflumizol binds to and results in increased activity of ESR2B protein (PMID 33049310)
